A KEGG ortholog group

Functional classification:
  KEGG Orthology (KO) > Brite Hierarchies > Protein families: signaling and cellular processes > Prokaryotic defense system
  Prokaryotic defense system > Toxin-antitoxin system (TA system) > Type II TA system > MazF-MazE

This ortholog is antitoxin MazE8.
KEGG ortholog K26988
Symbol: mazE8

Genes in model organisms:
  Mycobacterium tuberculosis H37Rv: mazE8

References:
  Pandey DP and Gerdes K. Toxin-antitoxin loci are highly abundant in free-living but lost from host-associated prokaryotes. Nucleic Acids Res 33:966-76 (2005) doi:10.1093/nar/gki201
